Fructose and mannose metabolism in Zymomonas mobilis
Subsystem of Zymomonas mobilis ZM4 (BioModels BIOMD0000001088), a genome-scale metabolic model of Zymomonas mobilis. It holds 8 reactions and 6 genes.
The model assigns no subsystems; reactions are grouped by the KEGG pathway of their KEGG reaction, so a group may be only a fragment of its pathway.

1. fructose-1,6-bisphosphatase II (R04780), EC 3.1.3.11
   H2O;Water + beta-D-Fructose 1,6-bisphosphate -> Orthophosphate; Phosphate; Phosphoric acid; Orthophosphoric acid + beta-D-Fructose 6-phosphate  (cytoplasm)
   Genes: Q5NQ99 [ZMO0482]
   KEGG R04780; MetaNetX MNXR00000

2. fructose-bisphosphate aldolase, class I (R01070), EC 4.1.2.13
   beta-D-Fructose 1,6-bisphosphate <-> Glycerone phosphate; Dihydroxyacetone phosphate; 3-Hydroxy-2-oxopropyl phosphate + D-Glyceraldehyde 3-phosphate; (2R)-2-Hydroxy-3-(phosphonooxy)-propanal; Glyceraldehyde 3-phosphate  (cytoplasm)
   Genes: Q5NR51 [ZMO0179]
   KEGG R01070; MetaNetX MNXR00000

3. triosephosphate isomerase (R01015), EC 5.3.1.1
   D-Glyceraldehyde 3-phosphate; (2R)-2-Hydroxy-3-(phosphonooxy)-propanal; Glyceraldehyde 3-phosphate <-> Glycerone phosphate; Dihydroxyacetone phosphate; 3-Hydroxy-2-oxopropyl phosphate  (cytoplasm)
   Genes: Q5NQC5 [ZMO0456]
   KEGG R01015; MetaNetX MNXR104918

4. fructose-bisphosphate aldolase,class I (R02568), EC 4.1.2.13
   D-Fructose 1-phosphate <-> Glycerone phosphate; Dihydroxyacetone phosphate; 3-Hydroxy-2-oxopropyl phosphate + D-Glyceraldehyde  (cytoplasm)
   Genes: Q5NR51 [ZMO0179]
   KEGG R02568; MetaNetX MNXR99460

5. phosphomannomutase (R01818), EC 5.4.2.8
   D-Mannose 6-phosphate <-> D-Mannose 1-phosphate; alpha-D-Mannose 1-phosphate  (cytoplasm)
   Genes: H2VFN7 [ZMO0339]
   KEGG R01818; MetaNetX MNXR138640

6. mannose-1-phosphate guanylyltransferase (R00885), EC 2.7.7.13
   GTP; Guanosine 5'-triphosphate + H+;Hydron + D-Mannose 1-phosphate; alpha-D-Mannose 1-phosphate <-> Diphosphate; Diphosphoric acid; Pyrophosphate; Pyrophosphoric acid; PPi + GDP-mannose; GDP-D-mannose; GDP-alpha-D-mannose  (cytoplasm)
   Genes: Q5NN53 [ZMO1233]
   KEGG R00885; MetaNetX MNXR138572

7. ribose 5-phosphate isomerase B (R09030), EC 5.3.1.6
   D-Allose 6-phosphate -> D-Allulose 6-phosphate  (cytoplasm)
   Genes: Q5NN86 [ZMO1200]
   KEGG R09030; MetaNetX MNXR138042

8. D-sorbitol dehydrogenase (R00875), EC 1.1.1.14
   NAD+; NAD; Nicotinamide adenine dinucleotide; DPN; Diphosphopyridine nucleotide; Nadide; beta-NAD+ + D-Sorbitol; D-Glucitol; L-Gulitol; Sorbitol <-> NADH; DPNH; Reduced nicotinamide adenine dinucleotide + H+;Hydron + D-Fructose; Levulose; Fruit sugar; D-arabino-Hexulose  (cytoplasm)
   KEGG R00875; MetaNetX MNXR138822